prpf31 (ZFIN:ZDB-GENE-040426-1561)
Organism: Danio rerio
Type: Gene Ontology causal activity model

Annotated activities:
- prpf31 acts causally upstream of or within mRNA splicing, via spliceosome [mutant phenotype: PMID 21801444]
- prpf31 acts causally upstream of or within retina development in camera-type eye [mutant phenotype: PMID 21051334]